Pathway: Phenylpropanoid metabolism
Organism: Actaea racemosa (Black cohosh) (Cimicifuga racemosa)

Class: Phenylpropanoid metabolism

Member: Hydroxycinnamoyl-CoA:piscidic acid hydroxycinnamoyltransferase, gene HCT1, UniProt D4NUX0, EC 2.3.1.-
  (2R,3S)-piscidate + (E)-4-coumaroyl-CoA = cimicifugate K + CoA [RHEA:73319] PMID:31069522
  (2R,3S)-piscidate + (E)-caffeoyl-CoA = cimicifugate D + CoA [RHEA:73323] PMID:31069522
  (2R,3S)-piscidate + (E)-sinapoyl-CoA = cimicifugate J + CoA [RHEA:73327] PMID:31069522
  (2R,3S)-piscidate + (E)-feruloyl-CoA = cimicifugate E + CoA [RHEA:73331] PMID:31069522
  Evidence for the pathway: experimental (PMID:31069522)
